Pathway figure: SCFFBW7 ubiquitin ligase targets SOX9 for proteasomal destruction
Paper: Targeting SOX9 for degradation to inhibit chemoresistance, metastatic spread, and recurrence. Aldwin Suryo Rahmanto, et al. Mol Cell Oncol. 2017;4(1):e1252871. PMC5286959, F1
Candidate Homo sapiens genes, from OCR of the figure and alias matching: EGFR, KRAS, MTOR, SOX9

Caption: The SCFFBW7 ubiquitin ligase targets SOX9 for proteasomal destruction. The PI3K/AKT/mTOR signaling axis regulates GSK3/FBW7-mediated SOX9 ubiquitylation and proteasomal degradation. Loss of FBW7 or oncogenic activation of PI3K/AKT/mTOR signaling stabilizes SOX9 protein, which contributes to increased medulloblastoma malignancy. Inhibitors of the PI3K/AKT/mTOR pathway may be used to overcome chemoresistance in tumors with functional FBW7.
